Paediatric obstructive sleep apnoea syndrome (OSAS) is associated with tonsil colonisation by Streptococcus pyogenes
Paediatric obstructive sleep apnoea syndrome (OSAS) is associated with tonsil colonisation by Streptococcus pyogenes. Elisa Viciani, et al. Sci Rep. 2016;6:20609. PMC4748291, F5

OSAS is characterized by an irreversible tonsil hyperplasia. Here we hypothesise on one of the mechanisms causing such pathology. GAS-induced tight junction loosening and epithelial damage allow bacteria and/or bacterial virulence factors penetrating the tonsil tissue. GAS colonising tonsillar tissue of OSAS patients produces SLO protein, which interacting with TLR4, induces the production of CysLTs by TMCs. SLO, binding to TLR4, activates the TRIF- and the MyD88-dependent signaling pathway, which respectively to a major (tick arrow) and minor extent (thin arrow) induce p38MAPK activation, resulting in the phosphorylation of cPLA2, which in turn activates the cascade leading to cysteinyl leukotriene production. This production can be further enhanced by the up-take of CysLTs by its specific receptor 1 expressed by the TMCs involved. The CysLTs produced induce in turn, again via LT1-R expressed by T and B cells, proliferation of tonsillar helper T cells and plasma B cells, leading to the hyperplasia of the tonsils. The mechanism of cell proliferation could be triggered by the direct interaction of CysLTs with receptor 1 both in T and in B cells (green arrows), or by interaction of CysLTs with receptor 1 in T cells, which, when proliferating, could produce cytokines causing plasma B cell proliferation (blue arrows), which would be responsible for the hyperplasia of the germinal centers described in OSAS-GAS cases.

Automatic matches of the figure's words to Homo sapiens gene names (unchecked): TLR4, MYD88, CD4
